RHEA:30807: 1-piperideine-2-carboxylate/1-pyrroline-2-carboxylate reductase [NAD(P)H]

Enzyme classification: EC 1.5.1.1, 1-piperideine-2-carboxylate/1-pyrroline-2-carboxylate reductase [NAD(P)H]
Equation: L-pipecolate + NAD(+) = Delta(1)-piperideine-2-carboxylate + NADH + H(+)
Left side:
- L-pipecolate [L-pipecolic acid zwitterion]: CHEBI:61185; formula C6H11NO2, charge 0; SMILES O=C([O-])[C@@H]1CCCC[NH2+]1
- NAD(+) [NAD(1−)]: CHEBI:57540; formula C21H26N7O14P2, charge -1; SMILES NC(=O)c1ccc[n+]([C@@H]2O[C@H](COP(=O)([O-])OP(=O)([O-])OC[C@H]3O[C@@H](n4cnc5c(N)ncnc54)[C@H](O)[C@@H]3O)[C@@H](O)[C@H]2O)c1
Right side:
- Delta(1)-piperideine-2-carboxylate [1-piperideine-2-carboxylic acid zwitterion]: CHEBI:77631; formula C6H9NO2, charge 0; SMILES O=C([O-])C1=[NH+]CCCC1
- NADH [NADH(2−)]: CHEBI:57945; formula C21H27N7O14P2, charge -2; SMILES NC(=O)C1=CN([C@@H]2O[C@H](COP(=O)([O-])OP(=O)([O-])OC[C@H]3O[C@@H](n4cnc5c(N)ncnc54)[C@H](O)[C@@H]3O)[C@@H](O)[C@H]2O)C=CC1
- H(+) [hydron]: CHEBI:15378; formula H, charge 1; SMILES [H+]
Reaction SMILES (left to right): [H][C@@]1(C(=O)[O-])CCCC[NH2+]1.NC(=O)C1=CC=C[N+]([C@@H]2O[C@H](COP(=O)([O-])OP(=O)([O-])OC[C@H]3O[C@@H](N4C=NC5=C4N=CN=C5N)[C@H](O)[C@@H]3O)[C@@H](O)[C@H]2O)=C1>>O=C([O-])C1=[NH+]CCCC1.NC(=O)C1=CN([C@@H]2O[C@H](COP(=O)([O-])OP(=O)([O-])OC[C@H]3O[C@@H](N4C=NC5=C4N=CN=C5N)[C@H](O)[C@@H]3O)[C@@H](O)[C@H]2O)C=CC1.[H+]
Status: approved, chemically balanced.
Cross-references: MetaCyc RXN-8166; KEGG R02201

Enzymes curated in Swiss-Prot (6 proteins, 6 organisms):
- Azospirillum brasilense: lhpI, Delta(1)-pyrroline-2-carboxylate/Delta(1)-piperideine-2-carboxylate reductase (V5YW53; experimental; PMID:24649405)
- Bos taurus (Bovine): CRYM, Ketimine reductase mu-crystallin (Q2KHX6; physiological direction right-to-left; experimental; PMID:3191146)
- Homo sapiens (Human): CRYM, Ketimine reductase mu-crystallin (Q14894; physiological direction right-to-left; by similarity)
- Macropus fuliginosus (Western gray kangaroo) (Kangurus fuliginosus): CRYM, Ketimine reductase mu-crystallin (Q28488; physiological direction right-to-left; by similarity)
- Mus musculus (Mouse): Crym, Ketimine reductase mu-crystallin (O54983; physiological direction right-to-left; by similarity)
- Rattus norvegicus (Rat): Crym, Ketimine reductase mu-crystallin (Q9QYU4; physiological direction right-to-left; by similarity)

Literature: PMID:3371353, PMID:21332720, PMID:24649405
